MNXR204768: reaction in the MetaNetX namespace

Reaction: FADH2 (MNXM1105762) + 3-hydroxyoctadecenoylcoa (MNXM1560272) + 2 H(+) (MNXM1) = FAD (MNXM1364149) + (11Z)-octadecenoyl-CoA (MNXM728520) + H2O (WATER)
Mass and charge balanced.

The same reaction in each source database:
- VMH FAOXC181C181OHm: Water + Flavin adenine dinucleotide oxidized + octadecenoylcoa => Flavin adenine dinucleotide reduced + 3-hydroxyoctadecenoylcoa
